Type: peptide

Targets:
1. SST1 receptor [SSTR1] (antagonist; pIC50 6.0; human; PMID 11897676)
2. SST2 receptor [SSTR2] (antagonist; pIC50 7.5; human; PMID 11897676)
3. SST3 receptor [SSTR3] (antagonist; pIC50 7.3; human; PMID 11897676)
4. SST4 receptor [SSTR4] (antagonist; pIC50 6.5; human; PMID 11897676)
5. SST5 receptor [SSTR5] (antagonist; pIC50 6.9; human; PMID 11897676)

Ligand: BIM 23454